3,4,15-triacetyl-nivalenol (cpd32317) in ModelSEED biochemistry

formula C21H26O10, charge 0, mass 438.43; SMILES CC(=O)OC[C@]12[C@H](O)C(=O)C(C)=C[C@H]1O[C@@H]1[C@H](OC(C)=O)[C@@H](OC(C)=O)[C@@]2(C)C12CO2; InChIKey YYGPBFODSFWCGH-SINVKWAMSA-N

Synonyms: 3,4,15-triacetylnivalenol; triacetylnivalenol

MetaCyc CPD-18423

Formed in:
- Acetyl-CoA + 3,15-diacetyl-nivalenol <=> CoA + 3,4,15-triacetyl-nivalenol (rxn42845)
- 7,8-dihydroxy-3,4,15-triacetoxyscirpenol <=> 2 H+ + 3,4,15-triacetyl-nivalenol (rxn46005)
Consumed in:
- H2O + 3,4,15-triacetyl-nivalenol <=> Acetate + H+ + 4,15-diacetylnivalenol (rxn40513, EC 3.1.1.-)